Caption: Proposed mechanism of FMT in alleviating ARDS-associated lung injury. This schematic diagram illustrates the potential mechanisms by which fecal microbiota transplantation (FMT) modulates gut microbiota, metabolic pathways, and transcriptional regulation, ultimately improving lung injury in acute respiratory distress syndrome (ARDS). The ARDS rat model was induced by lipopolysaccharide (LPS), leading to intestinal barrier disruption (dysbiosis), activation of inflammatory signaling, and exacerbation of lung injury. FMT intervention restored the gut microbiota composition by regulating the gut microbiota composition of Akkermansia and Lactobacillus, restoring Muribaculaceae, Clostridia_UCG-014, Prevotella, and Adlercreutzia, while reducing Romboutsia. These microbiota alterations were linked to metabolomic changes, including an increase in short-chain fatty acids (SCFAs, e.g. butyrate and propionate) and the restoration of amino acid and lipid metabolism, which contributed to immune modulation and inflammation reduction. At the transcriptomic level, FMT up-regulated cytokine signaling, mTOR signaling, and viral infection pathways, leading to upregulation of antiviral genes and enhancement of T cell receptor signaling, ultimately reducing lung inflammation and injury while improving pulmonary function. This study suggests that FMT exerts its protective effects on ARDS via the gut microbiota–metabolite–immune regulatory axis
Paper: Impact of fecal microbiota transplantation on lung function and gut microbiome in an ARDS rat model: A multi-omics analysis including 16S rRNA sequencing, metabolomics, and transcriptomics. Dongwei Zhang, et al. Int J Immunopathol Pharmacol. 2025;39(NA). PMC12035062, F11
Pathway figure: FMT in alleviating ARDS-associated lung injury
